Organism: Aspergillus flavus (strain ATCC 200026 / FGSC A1120 / IAM 13836 / NRRL 3357 / JCM 12722 / SRRC 167)

Member: Probable acetylxylan esterase A, gene axeA, UniProt B8NBI2, EC 3.1.1.72
  Deacetylation of xylans and xylo-oligosaccharides.
  Location: Secreted
  Function: Acetylxylan esterase involved in the hydrolysis of xylan, a major structural heterogeneous polysaccharide found in plant biomass representing the second most abundant polysaccharide in the biosphere, after cellulose. Degrades acetylated xylans by cleaving acetyl side groups from the hetero-xylan backbone (By similarity).
Member: Probable exo-1,4-beta-xylosidase bxlB, gene bxlB, UniProt B8NYD8, EC 3.2.1.37
  Hydrolysis of (1->4)-beta-D-xylans, to remove successive D-xylose residues from the non-reducing termini.
  Location: Secreted
Member: Probable endo-1,4-beta-xylanase A, gene xlnA, UniProt B8NKE9, EC 3.2.1.8
  Endohydrolysis of (1->4)-beta-D-xylosidic linkages in xylans.
  Location: Secreted
Member: Probable endo-1,4-beta-xylanase B, gene xlnB, UniProt B8NJ86, EC 3.2.1.8
  Endohydrolysis of (1->4)-beta-D-xylosidic linkages in xylans.
  Location: Secreted
Member: Probable exo-1,4-beta-xylosidase xlnD, gene xlnD, UniProt B8MYV0, EC 3.2.1.37
  Hydrolysis of (1->4)-beta-D-xylans, to remove successive D-xylose residues from the non-reducing termini.
  Location: Secreted
  Function: Xylan 1,4-beta-xylosidase involved in the hydrolysis of xylan, a major structural heterogeneous polysaccharide found in plant biomass representing the second most abundant polysaccharide in the biosphere, after cellulose.
Member: Probable endo-1,4-beta-xylanase F1, gene xynF1, UniProt B8NER4, EC 3.2.1.8
  Endohydrolysis of (1->4)-beta-D-xylosidic linkages in xylans.
  Location: Secreted
  Function: Endo-1,4-beta-xylanase involved in the hydrolysis of xylan, a major structural heterogeneous polysaccharide found in plant biomass representing the second most abundant polysaccharide in the biosphere, after cellulose.
Member: Probable endo-1,4-beta-xylanase F3, gene xynF3, UniProt B8NXJ2, EC 3.2.1.8
  Endohydrolysis of (1->4)-beta-D-xylosidic linkages in xylans.
  Location: Secreted
  Function: Endo-1,4-beta-xylanase involved in the hydrolysis of xylan, a major structural heterogeneous polysaccharide found in plant biomass representing the second most abundant polysaccharide in the biosphere, after cellulose.

Pathway: xylan degradation (glycan degradation) in Aspergillus flavus (strain ATCC 200026 / FGSC A1120 / IAM 13836 / NRRL 3357 / JCM 12722 / SRRC 167).
